Pathway: AMP biosynthesis via de novo pathway
Organism: Anaeromyxobacter dehalogenans (strain 2CP-C)

Class: Purine metabolism

Sub-pathway: AMP from IMP
Step 1 of 2: Adenylosuccinate synthetase, gene purA (Adeh_1265), UniProt Q2IQF7, EC 6.3.4.4
  IMP + L-aspartate + GTP = N(6)-(1,2-dicarboxyethyl)-AMP + GDP + phosphate + 2 H(+) [RHEA:15753]
  Cofactors: Mg(2+)
  Location: Cytoplasm
  Function: Plays an important role in the de novo pathway of purine nucleotide biosynthesis. Catalyzes the first committed step in the biosynthesis of AMP from IMP.
  Evidence for the pathway: by sequence model
